heptadecenoate (n-C17:1) (cpd17020) in ModelSEED biochemistry

formula C17H31O2, charge 0, mass 267.0

Formed in:
- H2O + Phosphatidylethanolamine <=> 0.065 Palmitate + 0.01 ocdca + 0.06 fa1 + 0.065 fa11 + 0.165 fa3 + 0.075 fa6 + 0.19 hexadecenoate + 0.125 octadecenoate + acyl-glycerophosphoethanolamine + 0.035 Iso-C13:0 + 0.015 heptadecanoate (n-C17:0) + 0.125 heptadecenoate (n-C17:1) + 0.06 pentadecenoate (n-C15:1) + 0.01 pentadecanoate (n-C15:0) (rxn13738)
- H2O + Phosphatidylglycerol <=> 0.065 Palmitate + 0.01 ocdca + 0.06 fa1 + 0.065 fa11 + 0.165 fa3 + 0.075 fa6 + 0.19 hexadecenoate + 0.125 octadecenoate + acyl-glycerophosphoglycerol + 0.035 Iso-C13:0 + 0.015 heptadecanoate (n-C17:0) + 0.125 heptadecenoate (n-C17:1) + 0.06 pentadecenoate (n-C15:1) + 0.01 pentadecanoate (n-C15:0) (rxn13739)
Consumed in:
- ATP + ACP + heptadecenoate (n-C17:1) <=> PPi + AMP + heptadecenoyl ACP (C17:1ACP) (rxn13655, EC 6.2.1.20)